CCT micro-complex

Organism: Homo sapiens

Subunits:
T-complex protein 1 subunit alpha (TCP1, UniProt P17987). Molecular chaperone; assists the folding of proteins upon ATP hydrolysis. As part of the BBS/CCT complex may play a role in the assembly of BBSome, a complex involved in ciliogenesis regulating transports vesicles to the cilia. Known to play a role, in vitro, in the folding of actin and tubulin.
T-complex protein 1 subunit beta (CCT2, UniProt P78371). Molecular chaperone; assists the folding of proteins upon ATP hydrolysis. As part of the BBS/CCT complex may play a role in the assembly of BBSome, a complex involved in ciliogenesis regulating transports vesicles to the cilia. Known to play a role, in vitro, in the folding of actin and tubulin.
T-complex protein 1 subunit gamma (CCT3, UniProt P49368). Molecular chaperone; assists the folding of proteins upon ATP hydrolysis. As part of the BBS/CCT complex may play a role in the assembly of BBSome, a complex involved in ciliogenesis regulating transports vesicles to the cilia. Known to play a role, in vitro, in the folding of actin and tubulin.
T-complex protein 1 subunit delta (CCT4, UniProt P50991). Molecular chaperone; assists the folding of proteins upon ATP hydrolysis. As part of the BBS/CCT complex may play a role in the assembly of BBSome, a complex involved in ciliogenesis regulating transports vesicles to the cilia. Known to play a role, in vitro, in the folding of actin and tubulin.
T-complex protein 1 subunit epsilon (CCT5, UniProt P48643). Molecular chaperone; assists the folding of proteins upon ATP hydrolysis. As part of the BBS/CCT complex may play a role in the assembly of BBSome, a complex involved in ciliogenesis regulating transports vesicles to the cilia. Known to play a role, in vitro, in the folding of actin and tubulin.
T-complex protein 1 subunit zeta (CCT6A, UniProt P40227). Molecular chaperone; assists the folding of proteins upon ATP hydrolysis. Known to play a role, in vitro, in the folding of actin and tubulin.
T-complex protein 1 subunit eta (CCT7, UniProt Q99832). Molecular chaperone; assists the folding of proteins upon ATP hydrolysis. Known to play a role, in vitro, in the folding of actin and tubulin (By similarity).
T-complex protein 1 subunit theta (CCT8, UniProt P50990). Molecular chaperone; assists the folding of proteins upon ATP hydrolysis. As part of the BBS/CCT complex may play a role in the assembly of BBSome, a complex involved in ciliogenesis regulating transports vesicles to the cilia. Known to play a role, in vitro, in the folding of actin and tubulin.